Dieldrin
Periplaneta americana, Comparative Toxicogenomics Database, MeSH D004026

Interactions in context:
- RDL gene mutant form results in decreased susceptibility to Dieldrin (PMID 9087552)
